Organism: Escherichia coli K-12 MG1655
Source: ECMDB

Reactions of these enzymes among the pathway's metabolites:
1. 2-(1,2-Epoxy-1,2-dihydrophenyl)acetyl-CoA <=> 2-Oxepin-2(3H)-ylideneacetyl-CoA; enzyme: Probable enoyl-CoA hydratase paaG (paaG)

Proteins:
3-ketoacyl-CoA thiolase (fadA, b3845, P21151); 3-ketoacyl-CoA thiolase_ (fadI, b2342, P76503); Alcohol dehydrogenase, propanol-preferring (adhP, b1478, P39451); Aldehyde-alcohol dehydrogenase (adhE, b1241, P0A9Q7); Fatty acid oxidation complex subunit alpha (fadB, b3846, P21177); Fatty acid oxidation complex subunit alpha_ (fadJ, b2341, P77399); Phospholipase A1 (pldA, b3821, P0A921); Probable enoyl-CoA hydratase paaF (paaF, b1393, P76082); Probable enoyl-CoA hydratase paaG (paaG, b1394, P77467); predicted Fe-containing alcohol dehydrogenase, Pfam00465 family (yiaY, b3589, P37686)

Metabolites:
2-(1,2-Epoxy-1,2-dihydrophenyl)acetyl-CoA; 2-Acylglycerophosphocholine; 2-Oxepin-2(3H)-ylideneacetyl-CoA; 3-Oxo-OPC4-CoA; 3-Oxo-OPC6-CoA; 3-Oxoacyl-CoA; Acetyl-CoA; Aldehyde; Carboxylate; Coenzyme A; Hydrogen ion; Ketone; NAD; NADH; Secondary alcohol; Water; alpha-Linolenic acid; trans-2,3-Dehydroacyl-CoA; trans-2-Enoyl-OPC4-CoA; trans-2-Enoyl-OPC6-CoA

Pathway: alpha-Linolenic acid metabolism (ec00592)